Coenzyme A biosynthesis in Acidothermus cellulolyticus (strain ATCC 43068 / DSM 8971 / 11B)

Class: Cofactor biosynthesis

Sub-pathway: CoA from (R)-pantothenate
Step 1 of 5: Type III pantothenate kinase, gene coaX (Acel_0215), UniProt A0LRC9, EC 2.7.1.33
  (R)-pantothenate + ATP = (R)-4'-phosphopantothenate + ADP + H(+) [RHEA:16373]
  Cofactors: NH4(+), K(+)
  Location: Cytoplasm
  Function: Catalyzes the phosphorylation of pantothenate (Pan), the first step in CoA biosynthesis.
  Evidence for the pathway: by sequence model
Step 4 of 5: Phosphopantetheine adenylyltransferase, gene coaD (Acel_1578), UniProt A0LV90, EC 2.7.7.3
  (R)-4'-phosphopantetheine + ATP + H(+) = 3'-dephospho-CoA + diphosphate [RHEA:19801]
  Cofactors: Mg(2+)
  Location: Cytoplasm
  Evidence for the pathway: by sequence model
